neoxaline biosynthesis (MetaCyc pathway; reactions matched in BKMS-react)

-  (EC 2.1.1): N1-Hydroxy-roquefortine C + S-Adenosyl-L-methionine <=> Roquefortine F + S-Adenosyl-L-homocysteine
   note: natural substrates
   ids: MetaCyc RXN-16146
-  (EC 1.14.14): roquefortine F + reduced [NADPH-hemoprotein reductase] + dioxygen = neoxaline + oxidized [NADPH-hemoprotein reductase] + H2O
   note: natural substrates, generic, protein
   ids: MetaCyc RXN-16147
Gene names in square brackets are Swiss-Prot proteins with that EC number.